Reaction: H(+) + androst-4-ene-3,11,17-trione + NADPH = 11beta-hydroxyandrost-4-ene-3,17-dione + NADP(+)
Mass and charge balanced.
Compounds:
- H(+) (MNXM1; mnx:PROTON), H, charge 1, SMILES [H+]
- androst-4-ene-3,11,17-trione (MNXM5604; chebi:2495), C19H24O3, charge 0, SMILES C[C@]12CCC(=O)C=C1CC[C@@H]1[C@@H]2C(=O)C[C@]2(C)C(=O)CC[C@@H]12
- NADPH (MNXM738702; chebi:57783), C21H26N7O17P3, charge -4, SMILES NC(=O)C1=CN([C@@H]2O[C@H](COP(=O)([O-])OP(=O)([O-])OC[C@H]3O[C@@H](N4C=NC5=C4N=CN=C5N)[C@H](OP(=O)([O-])[O-])[C@@H]3O)[C@@H](O)[C@H]2O)C=CC1
- 11beta-hydroxyandrost-4-ene-3,17-dione (MNXM2593; chebi:27967), C19H26O3, charge 0, SMILES C[C@]12CCC(=O)C=C1CC[C@@H]1[C@@H]2[C@@H](O)C[C@]2(C)C(=O)CC[C@@H]12
- NADP(+) (MNXM5; chebi:58349), C21H25N7O17P3, charge -3, SMILES NC(=O)C1=CC=C[N+]([C@@H]2O[C@H](COP(=O)([O-])OP(=O)([O-])OC[C@H]3O[C@@H](N4C=NC5=C4N=CN=C5N)[C@H](OP(=O)([O-])[O-])[C@@H]3O)[C@@H](O)[C@H]2O)=C1

The same reaction in each source database:
- KEGG: 11beta-Hydroxyandrost-4-ene-3,17-dione + NADP+ <=> Adrenosterone + NADPH + H+
- MetaCyc: 11beta-hydroxyandrostenedione + NADP+ <=> 11-oxoandrostenedione + NADPH + H+
- ModelSEED: NADP + 4-Androsten-11beta-ol-3,17-dione = NADPH + H+ + Adrenosterone

Names: 11beta-hydroxyandrost-4-ene-3,17-dione:NADP+ 11-oxidoreductase; 11beta-Hydroxyandrost-4-ene-3,17-dione:NADP+ 11-oxidoreductase; R04758; 11beta-hydroxysteroid dehydrogenase
EC numbers: 1.1.1.146 (11beta-hydroxysteroid dehydrogenase)
Source identifiers: KEGG R04758, MetaCyc RXN-21983, ModelSEED rxn03256
MetaNetX MNXR109097
